Caption: Arachidonic acid can be oxidatively metabolized by both the COX and lipoxygenase (LO) pathways, but the COX pathway is the primary focus of this review. COX catalyzes two reactions, an initial cyclooxygenase reaction resulting in the insertion of two oxygen molecules into arachidonic acid to produce prostaglandin (PG)G2, with a subsequent endoperoxidase reaction that reduces PGG2 to PGH2 (). PGH2 is the precursor for the prostanoids PGD2, PGE2, PGF2α, PGI2, and thromboxane A2 (TXA2). Each of the prostanoids is produced by tissue specific enzymes and isomerases that will be further discussed later. Two COX enzymes, COX-1 and COX-2, are functional in humans. A third cyclooxygenase enzyme, COX-3, is encoded by the COX-1 gene, but has an intron that is not retained in COX-1 and is not believed to be functional in humans. COX-1 and COX-2 are products of separate genes and have different biologic functions based on their divergent temporal and tissue-specific expression. The human COX-1 gene is present on chromosome 9 and is constitutively expressed in most tissues. COX-1 can be induced in specific instances and is thought to participate in homeostatic prostanoid synthesis. In contrast, COX-2 expression is usually induced and the induction is transient. The human COX-2 gene is located on chromosome 1. COX-2 expression is induced by the cytokines interleukin (IL)-1, IL-2, and TNF, as well as by lipopolysaccharide (LPS) produced by Gram-negative bacteria. While COX-2 is primarily considered to be an inducible enzyme, it is also constitutively expressed in cultured human lung epithelial cells, cortical thick ascending limb of the kidney, pancreatic islet cells, and in human gastric carcinoma.– The ability of nonsteroidal anti-inflammatory drugs to inhibit COX-2 activity is likely their major therapeutic effect, while the inhibition of COX-1 may result in some of their undesired side effects. However, there are instances where inhibition of COX-2 may be harmful. For instance, there was an increase in cardiovascular disease resulted from medications that specifically inhibited COX-2, likely as a result PGI2, inhibition, while the COX-1 product TXA2 was unaffected.
Paper: The Role of Prostaglandins in Allergic Lung Inflammation and Asthma. Dru Claar, et al. Expert Rev Respir Med. ;9(1):55-72. PMC4380345, Figure 1
Pathway figure: Arachidonic acid can be oxidatively metabolized by both the COX and lipoxygenase (LO) pathways, but the COX pathway is the primary focus of this review
